Organism: Mycobacterium tuberculosis H37Rv
Source: Abasy Atlas

Targets (1):
- eccD5, ESX-5 type VII secretion system protein EccD: weak evidence

Regulon: Rv0894 regulon
Regulator gene: transcriptional regulator
